MGT1 (SGD:S000002359)
GO-CAM causal activity model. Organism: Saccharomyces cerevisiae S288C.

Annotated activities:
- MGT1 has methylated-DNA-[protein]-cysteine S-methyltransferase activity [PMID 2065659]
- MGT1 acts in DNA alkylation repair [PMID 1641326]
Other statements:
- methylated-DNA-[protein]-cysteine S-methyltransferase activity